DNA polymerase beta germline variant confers cellular response to cisplatin therapy
DNA polymerase beta germline variant confers cellular response to cisplatin therapy. Antonia A. Nemec, et al. Mol Cancer Res. ;15(3):269-280. PMC5334281, F7

After DNA is damaged by cisplatin, and intrastrand crosslink is formed. If WT Pol β bypasses the lesion, it preferentially inserts the incorrect A opposite the crosslink. This mismatch is recognized by the mismatch repair pathway (MMR), but cannot be repaired leading to cell death. In contrast, if the intrastrand crosslink is bypassed by the P242R Pol β variant, the correct nucleotide, C, is inserted across the lesion. This is now recognized by the nucleotide excision repair pathway (NER), which properly excises and repairs the DNA, resulting in cell survival.
